2-acetamido-4-amino-2,4,6-trideoxy-alpha-D-galactosyl-diphospho-ditrans,octacis-undecaprenol (cpd33897) in ModelSEED biochemistry

formula C63H105N2O10P2, charge -1, mass 1112.477; SMILES CC(=O)N[C@H]1[C@@H](OP(=O)([O-])OP(=O)([O-])OC/C=C(/C)CC/C=C(/C)CC/C=C(/C)CC/C=C(/C)CC/C=C(/C)CC/C=C(/C)CC/C=C(/C)CC/C=C(/C)CC/C=C(\C)CC/C=C(\C)CCC=C(C)C)O[C@H](C)[C@H]([NH3+])[C@@H]1O; InChIKey RPFZZWLWWYHEGN-PLIMUWPISA-M

Synonyms: AATGal-PP-lipid; AATGal-PP-undecaprenol; C55-PP-AATGal; bactoprenyl-diphospho-acetamido-4-amino-6-deoxygalactopyranose

MetaCyc CPD-16607

Formed in:
- di-trans,poly-cis-Undecaprenyl phosphate + UDP-2-acetamido-4-amino-2,4,6-trideoxy-alpha-D-galactose <=> UMP + 2-acetamido-4-amino-2,4,6-trideoxy-alpha-D-galactosyl-diphospho-ditrans,octacis-undecaprenol (rxn44830)
Consumed in:
- UDP-glucose + 2-acetamido-4-amino-2,4,6-trideoxy-alpha-D-galactosyl-diphospho-ditrans,octacis-undecaprenol <=> UDP + H+ + Glc-AATGal-PP-undecaprenol (rxn45720)